superoxide reductase
EC 1.15.1.2
Class: Oxidoreductases > Acting on superoxide as acceptor > Acting on superoxide as acceptor (only sub-subclass identified to date)
Systematic name: rubredoxin:superoxide oxidoreductase
Also called: neelaredoxin; desulfoferrodoxin

Reaction
- superoxide + reduced rubredoxin + 2 H+ = H2O2 + oxidized rubredoxin

Reactions in KEGG
- Reduced rubredoxin + Superoxide + 2 H+ <=> Oxidized rubredoxin + Hydrogen peroxide (R05743)

Substrates
- superoxide; reduced rubredoxin; H+

Products
- H2O2; oxidized rubredoxin

Comment
- The enzyme contains non-heme iron.

Orthologs
- superoxide reductase (dfx, K05919)

History
- EC 1.15.1.2 created 2001 as EC 1.18.96.1, transferred 2001 to EC 1.15.1.2

References
- Jenney FE Jr et al. Anaerobic microbes: oxygen detoxification without superoxide dismutase. Science 286:306-9 (1999) PMID:10514376
- Yeh AP et al. Structures of the superoxide reductase from Pyrococcus furiosus in the oxidized and reduced states. Biochemistry 39:2499-508 (2000) PMID:10704199
- Lombard M et al. Reaction of the desulfoferrodoxin from Desulfoarculus baarsii with superoxide anion. Evidence for a superoxide reductase activity. J Biol Chem 275:115-21 (2000) PMID:10617593
- Abreu IA et al. Oxygen detoxification in the strict anaerobic archaeon Archaeoglobus fulgidus: superoxide scavenging by neelaredoxin. Mol Microbiol 38:322-34 (2000) PMID:11069658
